# gH+UBA52
Organism: Homo sapiens
Identifier: complex of P03231_P62987

Regulation collected from pathway and interaction resources:
ADRM1+PSMA1+PSMA2+PSMA3+PSMA4+PSMA5+PSMA6+PSMA7+PSMB1+PSMB2+PSMB3+PSMB4+PSMB5+PSMB6+PSMB7+PSMC1+PSMC2+PSMC3+PSMC4+PSMC5+PSMC6+PSMD1+PSMD11+PSMD12+PSMD13+PSMD14+PSMD2+PSMD3+PSMD4+PSMD6+PSMD7+PSMD8+SEM1 complex inhibits gH+UBA52 [SIGNOR; PMID 15571818]